MNXR190707: aerobactin transport via ABC system (periplasm)

Reaction: Aerobactin (MNXM1101940) [side 1] + H(+) (MNXM1) [side 1] + ADP (MNXM40333) [side 1] + phosphate (MNXM9) [side 1] = Aerobactin (MNXM1101940) [side 2] + ATP (MNXM3) [side 1] + H2O (WATER) [side 1]
Mass and charge balanced. Transport between compartments.

The same reaction in each source database:
- ModelSEED rxn08143 (aerobactin transport via ABC system (periplasm); ARBTNabcpp; aerobactin transport via ABC system): H2O [inside] + ATP [inside] + Aerobactin [outside] = ADP [inside] + Phosphate [inside] + H+ [inside] + Aerobactin [inside]
- ModelSEED rxn13800 (Aerobactin transport via ABC system; ABTNabc; aerobactin transport via ABC system): H2O [inside] + ATP [inside] + Aerobactin [outside] = ADP [inside] + Phosphate [inside] + H+ [inside] + Aerobactin [inside]
